# hsa-miR-147b

Organism: Homo sapiens
Source: DIANA-TarBase

Experimentally supported targets (30):
AHR, AXL, B4GALT5, CAVIN1, CEBPB, CEMIP, CIT, CLTC, COXFA4, CPSF3, DYRK3, EIF3H, FBL, FBN1, FBXW11, GART, H3C12, KDM6A, LASP1, MON1B, NUP98, SEPTIN2, SNAI2, SRRM2, THRAP3,
THY1, TNPO1, TNRC6A, ZBTB38, ZNF217
